Kinetic measurements of one enzymatic reaction
Geobacillus kaustophilus: Acyltransferases (EC 2.3.1), GK0925 (Q5L1H0). Source: Evolution of enzymatic activities in the enolase superfamily: N-succinylamino acid racemase and a new pathway for the irreversible conversion of D- to L-amino acids (PMID 16584181).
  - forward direction; recombinant; pH 7.9, 25 °C; concentration(Succinyl-CoA) 0.005 M, kcat 0.87 ± 0.03 s^-1, Km(D-Asparagine) 0.022 ± 0.002 M, kcat/Km(D-Asparagine) 41 ± 3 M^-1 s^-1

Reaction: Succinyl-CoA + D-Asparagine <-> Coenzyme A + N-Succinyl-D-asparagine (SABIO-RK)